Organism: Phoma betae Frank PS-16
Core enzymes: TC (PbcA), PPPS

Genes, in cluster order
- PbGGS (BAD29970.1; 343 aa, -): geranylgeranyl pyrophosphate synthase PbGGS
- PbACS (BAD29971.1; 944 aa, +): terpene synthase PbACS
- PbP450-1 (BAD29972.1; 486 aa, +): cytochrome P450 monooxygenase PbP450-1
- PbTP (BAD29973.1; 564 aa, -): major facilitator superfamily transporter PbTP
- PbP450-2 (BAD29974.1; 541 aa, +): cytochrome P450 monooxygenase PbP450-2
- PbTF (BAD29975.1; 361 aa, -): transcription factor PbTF

References: PMID 14745177, doi:10.1271/bbb.68.146

The cluster makes aphidicolin (FunBGCs FBGC00433).